Relations between molecules in a Homo sapiens pathway from PathBank.
These relations were computed from reaction records, so a cited paper may support only one of the underlying steps.

ADCY2 changes the state of PRKAR1A, PRKAR1B, PRKAR2A, PRKAR2B [PMID 1677768, 2001286, 2114169, 3104109, 6328915, 7589461 and 23 more].
GNAS changes the state of PRKAR1A, PRKAR1B [PMID 1677768, 2001286, 2114169, 3104109, 6328915, 7589461 and 26 more]; PRKAR2A, PRKAR2B [PMID 1677768, 2001286, 2114169, 3104109, 6328915, 7589461 and 23 more].
ATP is consumed under control of ADCY2 [PMID 7814360, 12834807, 14734786]; GNAS.
ATP is used to produce 3',5'-cyclic AMP [PMID 6285339, 7814360, 12724328, 12834807, 14734786, 15521361]; diphosphate(4-).
ADCY2 controls production of 3',5'-cyclic AMP [PMID 7814360, 12834807, 14734786]; diphosphate(4-).
GNAS controls production of 3',5'-cyclic AMP [PMID 11895442, 12724320, 15598656]; diphosphate(4-).
Each of PPP1CA, PRKACB controls production of phosphate(3-).
Each of HTR4, HTR6, HTR7 controls transport of the chemical serotonin.
PRKACB controls transport of the chemical 3',5'-cyclic AMP.
Found in complexes with one another: GNAS, GNB1, GNGT1 [PMID 9739091, 15782186, 25733868].

Genes (13): ADCY2, GNAS, GNB1, GNGT1, HTR4, HTR6, HTR7, PPP1CA, PRKACB, PRKAR1A, PRKAR1B, PRKAR2A, PRKAR2B
Small molecules (5): 3',5'-cyclic AMP; ATP; diphosphate(4-); phosphate(3-); serotonin

Pathway: Excitatory Neural Signalling Through 5-HTR 4 and Serotonin